RNF128 (Homo sapiens): relations recorded in Comparative Toxicogenomics Database
Pathway Commons computed the links between genes from records about chemicals. Many just mean that two genes share a chemical or a treatment in the cited papers.

RNF128 has its expression controlled by NOG [PMID 27188386]; PPARG [PMID 16197558].
RNF128 is affected by 2-palmitoylglycerol [PMID 37199045]; Arsenic Trioxide [PMID 19128835]; N(alpha)-methyl-L-tryptophan [PMID 31054353]; aflatoxin B1 [PMID 27153756]; aristolochic acid A [PMID 33212167]; benzo[a]pyrene [PMID 27901495]; bisphenol A [PMID 22576693, 30903817, 34947998]; cadmium dichloride [PMID 23828170]; calcitriol [PMID 16002434]; ciglitazone [PMID 16197558]; copper(II) sulfate [PMID 19549813]; cyclosporin A [PMID 20106945, 25562108]; dicrotophos [PMID 28302478]; dinophysistoxin 1 [PMID 28939011]; dorsomorphin [PMID 27188386]; doxorubicin [PMID 30031762]; isotretinoin [PMID 20436886]; melphalan [PMID 22363485]; menadione [PMID 20044591]; methylmercury chloride [PMID 23179753]; nickel atom [PMID 24768652, 25583101]; paracetamol [PMID 29067470]; phenylmercury acetate [PMID 26272509, 27188386]; prothioconazole [PMID 35048155]; sodium arsenite [PMID 25879800].
RNF128 is affected by temozolomide [PMID 31758290]; trichostatin A [PMID 24935251]; valproic acid [PMID 23179753, 24383497, 24935251, 25979313, 26272509, 27188386 and 1 more].